A compound

Properties:
- Formula: (C15H13O3)2. Ca
- Exact mass: 522.1355
- Mol weight: 522.60

This compound is Fenoprofen calcium.
KEGG compound C02539

Cross-references:
- CAS: 34597-40-5
- PubChem: 5546
- ChEBI: 5010
- NIKKAJI: J133.197C
